Glycerolipid metabolism in Pseudomonas aeruginosa UCBPP-PA14
Subsystem of Pseudomonas aeruginosa PA14 (BioModels MODEL2205090001), a genome-scale metabolic model of Pseudomonas aeruginosa UCBPP-PA14. It holds 4 reactions and 7 genes.
The model assigns no subsystems; reactions are grouped by the KEGG pathway of their KEGG reaction, so a group may be only a fragment of its pathway.

1. Alcohol dehydrogenase (glycerol), EC 1.1.1.72, 1.1.1.21, 1.1.1.1, 1.1.1.284, 1.2.1.-
   D-Glyceraldehyde + H+ + NADH ⇌ Glycerol + NAD+  (cytosol)
   Genes: PA14_11810 or PA14_17400
   Rhea 30027, 30028; KEGG R01036; MetaNetX MNXR95709

2. Glycerol kinase, EC 2.7.1.30
   ATP + Glycerol → ADP + Glycerol 3-phosphate + H+  (cytosol)
   Genes: PA14_17960 or PA14_18010 or PA14_45190
   Rhea 21644, 21645; KEGG R00847; MetaNetX MNXR100348

3. D-Glyceraldehyde dehydrogenase, EC 1.2.1.3, 1.2.1.-
   D-Glyceraldehyde + H2O + NAD+ → (R)-Glycerate + 2 H+ + NADH  (cytosol)
   Genes: PA14_11810 or PA14_64740
   Rhea 30783, 30784; KEGG R01752; MetaNetX MNXR100310

4. Glycerate kinase, EC 2.7.1.31
   ATP + (R)-Glycerate → 3-Phospho-D-glycerate + ADP + H+  (cytosol)
   Genes: PA14_50760
   Rhea 23516, 23517; KEGG R01514; MetaNetX MNXR100328

Genes: PA14_11810, PA14_17400, PA14_64740, PA14_50760, PA14_17960, PA14_18010, PA14_45190